MNXR99492: FMN dependent monooxygenase taurine

Reaction: FMN (MNXM1364147) + aminoacetaldehyde (MNXM2212) + sulfite (MNXM726339) + H2O (WATER) = Flavin mononucleotide reduced (MNXM162674) + taurine (MNXM282) + O2 (MNXM735438)
Not balanced or not checked.

The same reaction in each source database:
- BiGG FDMO4_1 (FMN dependent monooxygenase taurine): FMN C17H19N4O9P + H+ + H2O H2O + Sulfite + Aminoacetaldehyde C2H5NO = O2 O2 + Taurine C2H7NO3S + Flavin mononucleotide reduced C17H21N4O9P
